HADHA: pathway-derived functional interactions
Reactome functional interaction network. Organism: Homo sapiens.

HADHA is acted on by [expression control] HNF4A.
HADHA is functionally linked, without direction, to [same complex] HADHB.
HADHA is functionally linked, without direction, to [same reaction] ACADL.